MNXR174735: monosaccharide-transporting ATPase

Reaction: H(+) (MNXM1) [side 1] + 3-acetamido-3-deoxy-alpha-D-fucose (MNXM36307) [side 1] + ADP (MNXM40333) [side 1] + phosphate (MNXM9) [side 1] = 3-acetamido-3-deoxy-alpha-D-fucose (MNXM36307) [side 2] + ATP (MNXM3) [side 1] + H2O (WATER) [side 1]
Mass and charge balanced. Transport between compartments.
Compounds:
- H(+) (MNXM1; mnx:PROTON), H, charge 1, SMILES [H+]
- 3-acetamido-3-deoxy-alpha-D-fucose (MNXM36307; metacycM:CPD-13886), C8H15NO5, charge 0, SMILES CC(=O)N[C@H]1[C@@H](O)[C@@H](C)O[C@H](O)[C@@H]1O
- ADP (MNXM40333; chebi:456216), C10H12N5O10P2, charge -3, SMILES NC1=NC=NC2=C1N=CN2[C@@H]1O[C@H](COP(=O)([O-])OP(=O)([O-])[O-])[C@@H](O)[C@H]1O
- phosphate (MNXM9; chebi:43474), HO4P, charge -2, SMILES [H]OP(=O)([O-])[O-]
- ATP (MNXM3; chebi:30616), C10H12N5O13P3, charge -4, SMILES NC1=NC=NC2=C1N=CN2[C@@H]1O[C@H](COP(=O)([O-])OP(=O)([O-])OP(=O)([O-])[O-])[C@@H](O)[C@H]1O
- H2O (WATER; mnx:WATER), H2O, charge 0, SMILES [H]O[H]
EC numbers: 3.6.3.17 (Transferred entry: 7.5.2.8)

The same reaction in each source database:
- ModelSEED rxn18413 (monosaccharide-transporting ATPase; 3.6.3.17-RXN.ce.metaexp.CPD-13886_CPD-13886; ATP phosphohydrolase (monosaccharide-importing)): H2O [inside] + ATP [inside] + 3-acetamido-3,6-dideoxy-alpha-D-galactopyranose [outside] = ADP [inside] + Phosphate [inside] + H+ [inside] + 3-acetamido-3,6-dideoxy-alpha-D-galactopyranose [inside]
